Candidate Homo sapiens genes, from OCR of the figure and alias matching: PTGS2, CASP3, MAPK10, IKBKG, GSK3B, MAPK8, TP53, IL6, MAPK11, VEGFA, IKBKB, JAK2, TNF, JUN, MAPK1, PTK2, CASP9, PRKCB, EP300, CCND1, GNAL, PRKCA, BRAF, PRKACA, MAP2K1

Caption: Target-pathway network of LGT-JQC. The green nodes are the common targets of LGT and JQC, and the blue represents the LGT targets, the yellow nodes are the common targets of LGT-tox and JQC, the red represents the pathways. The orange area represents the tox-related pathway, the green area represents the synergism -related pathway.
Paper: Quantification of promoting efficiency and reducing toxicity of Traditional Chinese Medicine: A case study of the combination of Tripterygium wilfordii hook. f. and Lysimachia christinae hance in the treatment of lung cancer. Xiaoyi Zhang, et al. Front Pharmacol. 2022;13:1018273. PMC9631451, F8
Pathway figure: Quantification of promoting efficiency and reducing toxicity of Traditional Chinese Medicine: A case study of the combination of Tripterygium wilfordii hook. f. and Lysimachia christinae hance in the treatment of lung cancer
